SynGO synapse annotation of Afdn
GO-CAM causal activity model. Organism: Mus musculus.
Rationale: Figure 4: reverse-IPs and mutated-domain-controls showed l-afadin can interact with alphaE-catenin and alphaN-catenin. Figure 2, 3, 5: dendritic puncta for N-cadherin and alphaN-catenin in cultured hippocampal neurons were reduced in afadin (AFDN) deficient mice and could be rescued by overexpressing l-afadin (long isoform) but not s-afadin (short isoform). Overexpressing a mutated construct of l-afadin showed its FAB domain was required (Fig. 3). Disrupting the αN-catenin to l-afadin binding incurs the same phenotype (Fig. 5).. Experimental description: Results, Figure 3 legend: "The neurons were obtained from the afadin-deficient mice and were transfected with the indicated constructs"
Gene products: Afdn

Annotated activities:
1. activity of Afdn [cell-based assay, confocal microscopy, knockout, over expression analysis: PMID 29969655]
   part of: regulation of postsynapse assembly (occurs in hippocampal formation) [PMID 29969655]